U5 spliceosomal RNA
KEGG ortholog K14279
Symbol: U5snRNA

[Pathways]
  Spliceosome (map03040)

[Diseases]
  Neurodevelopmental disorder with seizures and joint laxity (H02997)

[Functional classification]
  KEGG Orthology (KO) > Brite Hierarchies > Protein families: genetic information processing > Spliceosome
  KEGG Orthology (KO) > Brite Hierarchies > RNA family > Non-coding RNAs
  Spliceosome > Splicing related RNAs
  Non-coding RNAs > Small nuclear RNA > Sm-class snRNA

[Genes in model organisms]
  Homo sapiens (human): RNU5F-1, RNU5E-1, RNU5D-1, RNU5A-1, RNU5B-1
  Mus musculus (house mouse): Gm25313, Gm23793, Gm24871, Gm22265, Gm24043, Gm23102, Gm22365, Gm23287, Gm23143, Gm25099, Rnu5g
  Drosophila melanogaster (fruit fly): snRNA:U5:34A, snRNA:U5:35D, snRNA:U5:38ABb, snRNA:U5:38ABa, snRNA:U5:63BC, snRNA:U5:14B, snRNA:U5:23D
  Caenorhabditis elegans (nematode): C53B4.9, C53D6.12, C53D6.16, F07C6.5, F32B5.9, F38E11.10, F38E11.11, F42C5.12, Y69A2AR.36, ZK897.2, ZK897.3, ZK897.4
  Saccharomyces cerevisiae (budding yeast): SNR7-L
  Arabidopsis thaliana (thale cress): U5.6, U5.5, AT1G70185, U5.7
  Rattus norvegicus (rat): 120094045, Rnu5a1, Rnu5b1, 120096440, 120096441, Rnu5e5, Rnu5f1l1, 120103377, 120103378
  Danio rerio (zebrafish): 137488747, 137488748, 137488749, 137488750, 137488751, 137488752, 137495669, 137495769, 137495770, 137495771, 137495772, 137495773, 137495774, 137495775, 137495776, 137495777, 137495778, 137495779, 137495780, 137495781, 137495782, 137495783, 137495784, 137495785, 137495786, 137495787, 137495788, 137495789, 137495790, 137495791, 137495792, 137495797, 137495799, 137495800, 137496521, 141385871, 141385872, 141385873, 141385874, 141385875, 141385876, 141385877, 141385878, 141385879, 141385880, 141385881, 141385882, 141385883, 141385884, 141385885, 141385886, 141385887, 141385888, 141385889, 141385890, 141385891, 141385892, 141385893, 141385894, 141385895, 141385896, 141385897, 141385898, 141385899, 141385900, 141385901, 141385902, 141385903, 141385904, 141385905, 141385906, 141385907, 141385908, 141385909, 141385910, 141385911, 141385912, 141385913, 141385914, 141385915, 141385916, 141385917, 141385918, 141385919, 141385920, 141385921, 141385922, 141385923, 141385924, 141385925, 141385926, 141385927, 141385928, 141385929, 141385930, 141385931, 141385932, 141385933, 141385934, 141385935, 141385936, 141385937, 141385938, 141385939, 141385940, 141385941, 141385942, 141385943, 141385944, 141385945, 141385946, 141385947, 141385948, 141385949, 141385950, 141385951, 141385952, 141385953, 141385954, 141385955, 141385956, 141385957, 141385958, 141385960, 141385961, 141385962, 141385963, 141385964, 141385965, 141385966, 141385967, 141385968, 141385969, 141385970, 141385971, 141385972, 141385973, 141385974, 141385976, 141385977, 141385978, 141385979, 141385980, 141385981, 141385982, 141385983, 141385984, 141385985, 141385986, 141385987, 141385988, 141385989, 141385990, 141385991, 141385992, 141385993

[References]
  Yu AT et al. Pseudouridines in spliceosomal snRNAs. Protein Cell 2:712-25 (2011) doi:10.1007/s13238-011-1087-1
  Branlant C et al. High evolutionary conservation of the secondary structure and of certain nucleotide sequences of U5 RNA. Nucleic Acids Res 11:8359-67 (1983) PMID:6200827
